RHEA:31203: hexanoyl-CoA + acetyl-CoA = 3-oxooctanoyl-CoA + CoA

Left side:
- hexanoyl-CoA [hexanoyl-CoA(4−)]: CHEBI:62620; formula C27H42N7O17P3S, charge -4; SMILES CCCCCC(=O)SCCNC(=O)CCNC(=O)[C@H](O)C(C)(C)COP(=O)([O-])OP(=O)([O-])OC[C@H]1O[C@@H](n2cnc3c(N)ncnc32)[C@H](O)[C@@H]1OP(=O)([O-])[O-]
- acetyl-CoA [acetyl-CoA(4−)]: CHEBI:57288; formula C23H34N7O17P3S, charge -4; SMILES CC(=O)SCCNC(=O)CCNC(=O)[C@H](O)C(C)(C)COP(=O)([O-])OP(=O)([O-])OC[C@H]1O[C@@H](n2cnc3c(N)ncnc32)[C@H](O)[C@@H]1OP(=O)([O-])[O-]
Right side:
- 3-oxooctanoyl-CoA [3-oxooctanoyl-CoA(4−)]: CHEBI:62619; formula C29H44N7O18P3S, charge -4; SMILES CCCCCC(=O)CC(=O)SCCNC(=O)CCNC(=O)[C@H](O)C(C)(C)COP(=O)([O-])OP(=O)([O-])OC[C@H]1O[C@@H](n2cnc3c(N)ncnc32)[C@H](O)[C@@H]1OP(=O)([O-])[O-]
- CoA [coenzyme A(4−)]: CHEBI:57287; formula C21H32N7O16P3S, charge -4; SMILES CC(C)(COP(=O)([O-])OP(=O)([O-])OC[C@H]1O[C@@H](n2cnc3c(N)ncnc32)[C@H](O)[C@@H]1OP(=O)([O-])[O-])[C@@H](O)C(=O)NCCC(=O)NCCS
Reaction SMILES (left to right): CCCCCC(=O)SCCNC(=O)CCNC(=O)[C@H](O)C(C)(C)COP(=O)([O-])OP(=O)([O-])OC[C@H]1O[C@@H](N2C=NC3=C2N=CN=C3N)[C@H](O)[C@@H]1OP(=O)([O-])[O-].CC(=O)SCCNC(=O)CCNC(=O)[C@H](O)C(C)(C)COP(=O)([O-])OP(=O)([O-])OC[C@H]1O[C@@H](N2C=NC3=C2N=CN=C3N)[C@H](O)[C@@H]1OP(=O)([O-])[O-]>>CCCCCC(=O)CC(=O)SCCNC(=O)CCNC(=O)[C@H](O)C(C)(C)COP(=O)([O-])OP(=O)([O-])OC[C@H]1O[C@@H](N2C=NC3=C2N=CN=C3N)[C@H](O)[C@@H]1OP(=O)([O-])[O-].CC(C)(COP(=O)([O-])OP(=O)([O-])OC[C@H]1O[C@@H](N2C=NC3=C2N=CN=C3N)[C@H](O)[C@@H]1OP(=O)([O-])[O-])[C@@H](O)C(=O)NCCC(=O)NCCS
Status: approved, chemically balanced.
Gene Ontology function: GO:0003988 acetyl-CoA C-acyltransferase activity
Cross-references: Reactome R-HSA-77329.4; MetaCyc RXN-14277; KEGG R04747
Specific form of: a medium-chain fatty acyl-CoA + acetyl-CoA = a medium-chain 3-oxoacyl-CoA + CoA (RHEA:78903)

Enzymes curated in Swiss-Prot (17 proteins, 8 organisms):
- Homo sapiens (Human): ACAA1, 3-ketoacyl-CoA thiolase, peroxisomal (P09110; physiological direction right-to-left; by similarity); SCP2, Sterol carrier protein 2 (P22307; physiological direction right-to-left; by similarity); HADHB, Trifunctional enzyme subunit beta, mitochondrial (P55084; physiological direction right-to-left; experimental; PMID:8163672)
- Rattus norvegicus (Rat): Acaa1b, 3-ketoacyl-CoA thiolase B, peroxisomal (P07871; physiological direction right-to-left; experimental; PMID:10064897); Scp2, Sterol carrier protein 2 (P11915; physiological direction right-to-left; experimental; PMID:8063752, PMID:9325339); Acaa1a, 3-ketoacyl-CoA thiolase A, peroxisomal (P21775; physiological direction right-to-left; experimental; PMID:9325339); Hadhb, Trifunctional enzyme subunit beta, mitochondrial (Q60587; physiological direction right-to-left; by similarity)
- Bos taurus (Bovine): HADHB, Trifunctional enzyme subunit beta, mitochondrial (O46629; physiological direction right-to-left; by similarity); SCP2, Sterol carrier protein 2 (P07857; physiological direction right-to-left; by similarity)
- Gallus gallus (Chicken): SCP2, Sterol carrier protein 2 (Q07598; physiological direction right-to-left; by similarity)
- Macaca fascicularis (Crab-eating macaque) (Cynomolgus monkey): HADHB, Trifunctional enzyme subunit beta, mitochondrial (Q8HXX4; physiological direction right-to-left; by similarity)
- Mus musculus (Mouse): Scp2, Sterol carrier protein 2 (P32020; physiological direction right-to-left; by similarity); Acaa1b, 3-ketoacyl-CoA thiolase B, peroxisomal (Q8VCH0; physiological direction right-to-left; curator inference; PMID:15043762); Acaa1a, 3-ketoacyl-CoA thiolase A, peroxisomal (Q921H8; physiological direction right-to-left; curator inference; PMID:15043762); Hadhb, Trifunctional enzyme subunit beta, mitochondrial (Q99JY0; physiological direction right-to-left; by similarity)
- Oryctolagus cuniculus (Rabbit): SCP2, Sterol carrier protein 2 (O62742; physiological direction right-to-left; by similarity)
- Pan troglodytes (Chimpanzee): HADHB, Trifunctional enzyme subunit beta, mitochondrial (Q5R1W7; physiological direction right-to-left; by similarity)

Literature: PMID:8163672, PMID:10064897, PMID:15043762, PMID:19470242, PMID:9325339
